Equation: 4'-demethylrebeccamycin + H2O = dichloroarcyriaflavin A + beta-D-glucose
Left side:
- 4'-demethylrebeccamycin: CHEBI:595389; formula C26H19Cl2N3O7, charge 0; SMILES O=C1NC(=O)c2c1c1c3cccc(Cl)c3[nH]c1c1c2c2cccc(Cl)c2n1[C@@H]1O[C@H](CO)[C@@H](O)[C@H](O)[C@H]1O
- H2O [water]: CHEBI:15377; formula H2O, charge 0; SMILES O
Right side:
- dichloroarcyriaflavin A: CHEBI:330772; formula C20H9Cl2N3O2, charge 0; SMILES O=C1NC(=O)c2c1c1c3cccc(Cl)c3[nH]c1c1[nH]c3c(Cl)cccc3c21
- beta-D-glucose [β-D-glucose]: CHEBI:15903; formula C6H12O6, charge 0; SMILES OC[C@H]1O[C@@H](O)[C@H](O)[C@@H](O)[C@@H]1O
Reaction SMILES (left to right): O=C1NC(=O)C2=C1C1=C(NC3=C1C=CC=C3Cl)C1=C2C2=C(C(Cl)=CC=C2)N1[C@@H]1O[C@H](CO)[C@@H](O)[C@H](O)[C@H]1O.[H]O[H]>>O=C1NC(=O)C2=C1C1=C(NC3=C1C=CC=C3Cl)C1=C2C2=C(N1)C(Cl)=CC=C2.OC[C@H]1O[C@@H](O)[C@H](O)[C@@H](O)[C@@H]1O
Status: approved, chemically balanced.

Enzymes curated in Swiss-Prot (1 proteins, 1 organisms):
- Lentzea aerocolonigenes (Lechevalieria aerocolonigenes) (Saccharothrix aerocolonigenes): rebG (Q8KHE4; experimental; PMID:16575939)

Literature: PMID:16575939, PMID:10866221

Enzyme classification: EC 4.3.3.5, 4'-demethylrebeccamycin synthase
Cross-references: MetaCyc RXN-10846; KEGG R09568
Rhea entry RHEA:27397.
